MnTE-2-PyP prevents myofibroblast formation
Manganese porphyrin, MnTE-2-PyP, treatment protects the prostate from radiation-induced fibrosis (RIF) by activating the NRF2 signaling pathway and enhancing SOD2 and sirtuin activity. Shrishrimal Shashank, et al. Free Radic Biol Med. ;152:255-270. PMC7276298, F8

Radiation exposure generates superoxide in fibroblasts leading to transformation to myofibroblasts. MnTE-2-PyP treatment coverts this superoxide to hydrogen peroxide, which can oxidize redox sensitive proteins. KEAP1 is a redox sensitive protein that can be oxidized by hydrogen peroxide. Oxidized KEAP1 dissociates from NRF2 (inactive state) in the cytoplasm and can lead to a reduction in KEAP1 levels. NRF2 upon dissociation (active state) translocates to the nucleus to bind ARE elements in the promoter region of genes such as NQO1 and SOD2. An increase in NQO1 causes metabolic changes that can lead to an increase in NAD+ that serve as a cofactor for the sirtuin (SIRT) family of proteins. We have observed an increase in sirtuin activity in the mitochondria that also correlates with deacetylation of SOD2 (K122) protein. An increase in SOD2 expression and deacetylation by mitochondrial sirtuin proteins leads to enhancement in SOD2 activity, further augmenting superoxide scavenging capacity upon MnTE-2-PyP treatment. Therefore, we observe a significant decrease in superoxide levels in fibroblast cells, which prevents its transformation to myofibroblasts. We have previously observed inhibition of TGF-β1/SMAD signaling pathway that decreases α-SMA by MnTE-2-PyP treatment. We believe this could be a consequence of NRF2 signaling activation and a decrease in superoxide levels.

Text mining of the figure suggests these Homo sapiens genes: SOD2, NQO1, KEAP1
Text mining of the figure suggests these Mus musculus genes: Sod2, Nqo1, Keap1
